Drug: Cinanserin hydrochloride (USAN)
KEGG drug D03506

Properties:
  Formula: C20H24N2OS. HCl
  Exact mass: 376.1376
  Mol weight: 376.9433

Efficacy:
  Antiviral

Targets:
  SARS coronavirus 3C-like proteinase

Pathways of the targets:
  Viral genome structure (ko03230)
  Coronavirus disease - COVID-19 (ko05171)

Classification:
  Antimicrobials > Antivirals > Polyprotein cleavage inhibitor > SARS-CoV 3C protease inhibitor

Cross-references:
  CAS: 54-84-2
  PubChem: 17397640
  ChEBI: 147284
  LigandBox: D03506
  NIKKAJI: J2.194.807A
